Type: synthetic organic

Targets:
5-HT2A receptor [HTR2A] (antagonist; pKi 8.5; human; PMID 22824189)
5-HT7 receptor [HTR7] (antagonist, inverse agonist; pKi 8.1; human; PMID 22824189)
α2C-adrenoceptor [ADRA2C] (antagonist; pKi 7.9; human; PMID 22824189)
D2 receptor [DRD2] (antagonist; pKi 6.9; human; PMID 22824189)

Ligand: EGIS-11150